JUN (Jun proto-oncogene, AP-1 transcription factor subunit)
Homo sapiens, PhosphoSitePlus regulatory sites

Protein type: Oncoprotein; Transcription factor
UniProt: P05412

Modified sites with a known effect (19):
- T2 phosphorylation: ______MtAKMETTF | process: carcinogenesis, altered; cell growth, altered | PMID 21177766
- T8 phosphorylation: MTAKMETtFYDDALN | domain Jun | process: carcinogenesis, altered; cell growth, altered | PMID 21177766
- S63 phosphorylation: KNSDLLTsPDVGLLK | domain Jun | function: activity, induced; acetylation; protein stabilization; molecular association, regulation; enzymatic activity, induced | process: cell cycle regulation; carcinogenesis, induced; apoptosis, altered; carcinogenesis, inhibited; cell motility, induced; apoptosis, induced; transcription, induced; transcription, altered; cell growth, induced; transcription, inhibited; cell growth, altered | protein binding: TCF4 (induced); HDAC3 (disrupted); JNK1 (disrupted); MBD3 (disrupted); PIN1 (induced); NFkB-p65 (induced) | other binding: DNA (induced); DNA (disrupted) | PMID 11313929; 11401472; 11432833; 11739718; 12040039; 12853483; 14617628; 1496019; 15378002; 18443042; 18794113; 19118012; 1922387; 20395206; 21697492; 23720779; 26745678; 26755651; 32635894; 33822843; 34408980; 34764490; 34785213; 35000271; 35263587; 36253406; 36483740; 37020040; 37261387; 7737130; 7744008; 8072547; 8224842
- S73 phosphorylation: VGLLKLAsPELERLI | domain Jun | function: activity, induced; acetylation; protein stabilization; molecular association, regulation; enzymatic activity, induced | process: cell cycle regulation; carcinogenesis, induced; cell motility, induced; transcription, induced; signaling pathway regulation; transcription, altered; cell growth, induced; cell growth, altered | protein binding: TCF4 (induced); HDAC3 (disrupted); JNK1 (disrupted); MBD3 (disrupted); PIN1 (induced); NFkB-p65 (induced) | other binding: DNA (induced); DNA (disrupted) | PMID 11313929; 11432833; 11739718; 12040039; 12853483; 1496019; 15378002; 18443042; 19118012; 1922387; 20395206; 23720779; 26745678; 26755651; 33303976; 33767435; 34703881; 36253406; 7737130; 7744008; 8072547; 8224842; 9022811
- T89 phosphorylation: QSSNGHItTTPTPTQ | domain Jun | process: carcinogenesis, altered; cell growth, altered | PMID 21177766
- T91 phosphorylation: SNGHITTtPTPTQFL | domain Jun | function: molecular association, regulation; activity, inhibited | process: transcription, inhibited; transcription, altered | protein binding: MBD3 (disrupted); TCF4 (disrupted) | other binding: DNA (disrupted) | PMID 12853483; 36253406; 7744008
- T93 phosphorylation: GHITTTPtPTQFLCP | domain Jun | function: molecular association, regulation; activity, inhibited | process: carcinogenesis, altered; transcription, inhibited; transcription, altered; cell growth, altered | protein binding: MBD3 (disrupted); TCF4 (disrupted) | other binding: DNA (disrupted) | PMID 12853483; 21177766; 36253406; 7744008
- T95 phosphorylation: ITTTPTPtQFLCPKN | domain Jun | function: activity, induced | process: apoptosis, altered; transcription, altered | note: required for c-Jun mediated cell death;  regulates transcription by controlling T91/T93 phosphorylation | PMID 17920329
- Y170 phosphorylation: LHSEPPVyANLSNFN | domain Jun | function: molecular association, regulation | protein binding: Abl iso2 (induced) | PMID 10637231
- K226 sumoylation: HPRLQALkEEPQTVP | domain Jun | function: intracellular localization | process: transcription, induced; transcription, inhibited | note: sumoylation of PML is necessary for coactivating transcription with c-Jun; intranuclear distribution | PMID 16055710; 19106612
- T231 phosphorylation: ALKEEPQtVPEMPGE | domain Jun | function: molecular association, regulation; activity, inhibited | process: transcription, altered | protein binding: SP1 (disrupted) | PMID 1516134; 17215518
- T239 phosphorylation: VPEMPGEtPPLSPID | domain Jun | function: molecular association, regulation; ubiquitination | process: cell motility, inhibited; transcription, inhibited | protein binding: FBXW7 (induced); FBXW7 (disrupted) | other binding: DNA (disrupted) | PMID 16023596; 21860413; 24632621
- S243 phosphorylation: PGETPPLsPIDMESQ | function: molecular association, regulation; ubiquitination; activity, inhibited; phosphorylation | process: transcription, altered | protein binding: FBXW7 (induced); FBXW7 (disrupted); SP1 (disrupted) | PMID 1516134; 16023596; 17215518; 1846781; 21860413
- S249 phosphorylation: LSPIDMEsQERIKAE | function: molecular association, regulation; activity, inhibited | process: carcinogenesis, induced; cell growth, induced; apoptosis, inhibited; transcription, altered | protein binding: SP1 (disrupted) | PMID 1516134; 17215518; 34936696
- K254 sumoylation: MESQERIkAERKRMR | domain bZIP_1 | function: intracellular localization | process: transcription, inhibited | note: intranuclear distribution | PMID 16055710
- K268 acetylation: RNRIAASkCRKRKLE | domain bZIP_1 | function: molecular association, regulation | process: carcinogenesis, induced; transcription, induced; signaling pathway regulation | other binding: DNA (induced) | note: AP-1 signaling pathway | PMID 16214953; 27956703
- K271 acetylation: IAASKCRkRKLERIA | domain bZIP_1 | function: molecular association, regulation | process: carcinogenesis, induced; transcription, induced; signaling pathway regulation; transcription, inhibited | other binding: DNA (induced) | note: increases the transcriptional activity of targeted genes, acetylated high expression significantly increased MMP-9 mRNA levels; AP-1 signaling pathway | PMID 11689449; 16214953; 27956703; 36010303
- K273 acetylation: ASKCRKRkLERIARL | domain bZIP_1 | function: molecular association, regulation; phosphorylation | process: carcinogenesis, induced; transcription, induced; transcription, inhibited; signaling pathway regulation | other binding: DNA (induced) | note: ERK phosphorylation-signaling inhibited ; AP-1 signaling pathway | PMID 16214953; 27956703; 30987999
- T286 phosphorylation: RLEEKVKtLKAQNSE | domain bZIP_1 | process: carcinogenesis, altered; cell growth, altered | PMID 21177766
